Automatic matches of the figure's words to Homo sapiens gene names (unchecked): PDK1, LDHA, STAT3, MIR23A
Automatic matches of the figure's words to Mus musculus gene names (unchecked): Pdk1, Ldha, Stat3, Mir23a, mct1, Hk

Caption: A schematic model illustrating the relationship between glucose metabolism and radiation resistance. Radiation-resistant cells exhibit an active glycolytic phenotype, and the enzymes in the glycolytic pathway play an important role in the process of radioresistance and can serve as targets for improving the efficacy of radiotherapy. In addition, HIF is able to activate glycolytic enzymes and promote the occurrence of radioresistance by inducing cell autophagy and angiogenesis. * was used to represent the targets to enhance radiosensitivity, the corresponding radiosensitizers are indicated in the same color in rectangle
Paper: Role of metabolism in cancer cell radioresistance and radiosensitization methods. Le Tang, et al. J Exp Clin Cancer Res. 2018;37:87. PMC5914062, F2
Pathway figure: Schematic model illustrating the relationship between glucose metabolism and radiation resistance
